Venglustat (USAN/INN)
KEGG drug D11633

## Properties
  Formula: C20H24FN3O2S
  Exact mass: 389.1573
  Mol weight: 389.49

## Efficacy
  Glucosylceramide synthase inhibitor

## Targets
  UGCG

## Pathways of the targets
  Sphingolipid metabolism (hsa00600)

## Classification
  Target-based classification of drugs > Enzymes > Transferases (EC2) > Hexosyltransferases > UGCG

## Comment
  Treatment of Fabry disease (FD), Gaucher disease type 3 (GD3), Glucocerebrosidase gene-associated Parkinson disease (GBA-PD) and Autosomal dominant polycystic kidney disease (ADPKD)
  Chemical structure group: DG03067

## Cross-references
  CAS: 1401090-53-6
  PubChem: 405226500
  PDB-CCD: KYF[PDBj]
